A KEGG ortholog group

[Reactions catalysed]
- Propane + NADH + H+ + Oxygen <=> Propan-2-ol + NAD+ + H2O (R10702)

[Pathways]
- Butanoate metabolism (map00650)
- Metabolic pathways (map01100)

[Functional classification]
- Enzymes > 1. Oxidoreductases > 1.14  Acting on paired donors, with incorporation or reduction of molecular oxygen > 1.14.13  With NADH or NADPH as one donor, and incorporation of one atom of oxygen into the other donor > 1.14.13.227  propane 2-monooxygenase

The ortholog described above: propane 2-monooxygenase small subunit
KEGG ortholog K18224
Symbol: prmC
EC: 1.14.13.227

[References]
- Kotani T et al. Propane monooxygenase and NAD+-dependent secondary alcohol dehydrogenase in propane metabolism by Gordonia sp. strain TY-5. J Bacteriol 185:7120-8 (2003) doi:10.1128/JB.185.24.7120-7128.2003
